Organism: Pyrococcus furiosus (strain ATCC 43587 / DSM 3638 / JCM 8422 / Vc1)

Sub-pathway: S-adenosyl-L-methionine from L-methionine
Step 1 of 1: S-adenosylmethionine synthase, gene mat (PF1866), UniProt Q8TZW1, EC 2.5.1.6
  L-methionine + ATP + H2O = S-adenosyl-L-methionine + phosphate + diphosphate [RHEA:21080]
  Cofactors: Mg(2+)
  Function: Catalyzes the formation of S-adenosylmethionine from methionine and ATP.
  Evidence for the pathway: by sequence model

Pathway: S-adenosyl-L-methionine biosynthesis (amino-acid biosynthesis) in Pyrococcus furiosus (strain ATCC 43587 / DSM 3638 / JCM 8422 / Vc1).
